Regulator: NLRP12 (NLR family pyrin domain containing 12)
Species: Homo sapiens
Database: CollecTRI2
Regulator class: candidate transcription cofactor
Content: signed links from curated resources and from text mining of abstracts (ExTRI2); counts in brackets are statements of an increase or a decrease

Activated targets (10):
- CASP1 (caspase 1): ExTRI2; PMID 27800616, 24453977
- CASP3 (caspase 3): ExTRI2; PMID 26254736
- CCR7 (C-C motif chemokine receptor 7): ExTRI2; PMID 36879824
- CTNNB1 (catenin beta 1): ExTRI2 (2 up, 0 down); PMID 37581937
- CXCL3 (C-X-C motif chemokine ligand 3): ExTRI2 (3 up, 1 down); PMID 29282312, 27779193
- IFITM3 (interferon induced transmembrane protein 3): ExTRI2; PMID 34956178
- IL10 (interleukin 10): ExTRI2; PMID 34369379
- IL18 (interleukin 18): ExTRI2 (2 up, 0 down); PMID 27585668, 22840842
- RSAD2 (radical S-adenosyl methionine domain containing 2): ExTRI2; PMID 34956178
- TNFSF10 (TNF superfamily member 10): ExTRI2; PMID 34956178

Repressed targets (27):
- BCL2L1 (BCL2 like 1): ExTRI2 (0 up, 2 down); PMID 26254736
- RIGI (RNA sensor RIG-I): ExTRI2 (1 up, 1 down); PMID 30902577, 32670286
- NOS2 (nitric oxide synthase 2): ExTRI2 (0 up, 3 down); PMID 31292668, 26521018
- PTGS2 (prostaglandin-endoperoxide synthase 2): ExTRI2; PMID 26521018
- ACP5 (acid phosphatase 5, tartrate resistant): ExTRI2; PMID 30681895
- IFNG (interferon gamma): ExTRI2 (0 up, 2 down); PMID 34369379, 30150571
- TNFSF11 (TNF superfamily member 11): ExTRI2; PMID 30681895
- ACSL1 (acyl-CoA synthetase long chain family member 1): ExTRI2; PMID 26437572
- MAP3K14 (mitogen-activated protein kinase kinase kinase 14): ExTRI2; PMID 29483833
- MAPK1 (mitogen-activated protein kinase 1): ExTRI2; PMID 24347638
- IL1B (interleukin 1 beta): ExTRI2 (1 up, 3 down); PMID 30681895, 26521018, 23577168, 34369379, 27800616
- CXCL12 (C-X-C motif chemokine ligand 12): ExTRI2; PMID 22503542
- CCR5 (C-C motif chemokine receptor 5): ExTRI2; PMID 26521018
- IL6 (interleukin 6): ExTRI2 (0 up, 3 down); PMID 30681895, 34369379, 23577168
- CCL2 (C-C motif chemokine ligand 2): ExTRI2; PMID 34369379
- NFKBIA (NFKB inhibitor alpha): ExTRI2; PMID 30556841
- CTSK (cathepsin K): ExTRI2; PMID 30681895
- CDKN1A (cyclin dependent kinase inhibitor 1A): ExTRI2; PMID 30990169
- MMP9 (matrix metallopeptidase 9): ExTRI2; PMID 30681895
- JUN (Jun proto-oncogene, AP-1 transcription factor subunit): ExTRI2; PMID 30990169
- TNF (tumor necrosis factor): ExTRI2 (0 up, 6 down); PMID 36278779, 30681895, 34369379, 31292668, 30902577
- CCL3 (C-C motif chemokine ligand 3): ExTRI2 (0 up, 2 down); PMID 33182033
- IL4 (interleukin 4): ExTRI2; PMID 25888258, 30150571
- SMOC2 (SPARC related modular calcium binding 2): ExTRI2 (0 up, 2 down); PMID 36691370
- AKT1 (AKT serine/threonine kinase 1): ExTRI2; PMID 30150571
- CXCL13 (C-X-C motif chemokine ligand 13): ExTRI2; PMID 22503542
- IFNA1 (interferon alpha 1): ExTRI2; PMID 37115700

Targets with no sign in the literature, given a negative sign by the database's default rules (4):
- AICDA (activation induced cytidine deaminase): ExTRI2; PMID 37877365
- HIF1A (hypoxia inducible factor 1 subunit alpha): ExTRI2; PMID 17045424
- MIR31 (microRNA 31): ExTRI2; PMID 19422302
- MIR326 (microRNA 326): ExTRI2; PMID 19422302
